LPS lipid A biosynthesis in Pseudomonas putida (strain W619)

Class: Bacterial outer membrane biogenesis

Member: Lipid-A-disaccharide synthase, gene lpxB (PputW619_4069), UniProt B1JBP7, EC 2.4.1.182
  a lipid X + a UDP-2-N,3-O-bis[(3R)-3-hydroxyacyl]-alpha-D-glucosamine = a lipid A disaccharide + UDP + H(+) [RHEA:67828]
  Function: Condensation of UDP-2,3-diacylglucosamine and 2,3-diacylglucosamine-1-phosphate to form lipid A disaccharide, a precursor of lipid A, a phosphorylated glycolipid that anchors the lipopolysaccharide to the outer membrane of the cell.
  Evidence for the pathway: by sequence model
Member: UDP-3-O-acylglucosamine N-acyltransferase, gene lpxD (PputW619_4072), UniProt B1JBQ0, EC 2.3.1.191
  a UDP-3-O-[(3R)-3-hydroxyacyl]-alpha-D-glucosamine + a (3R)-hydroxyacyl-[ACP] = a UDP-2-N,3-O-bis[(3R)-3-hydroxyacyl]-alpha-D-glucosamine + holo-[ACP] + H(+) [RHEA:53836]
  Evidence for the pathway: by sequence model
